Organism: Thermomicrobium roseum (strain ATCC 27502 / DSM 5159 / P-2)

Sub-pathway: L-tryptophan from chorismate
Step 2 of 5: Anthranilate phosphoribosyltransferase, gene trpD (trd_0104), UniProt B9KXB8, EC 2.4.2.18
  N-(5-phospho-beta-D-ribosyl)anthranilate + diphosphate = 5-phospho-alpha-D-ribose 1-diphosphate + anthranilate [RHEA:11768]
  Cofactors: Mg(2+)
  Evidence for the pathway: by sequence model

Pathway: L-tryptophan biosynthesis (amino-acid biosynthesis) in Thermomicrobium roseum (strain ATCC 27502 / DSM 5159 / P-2).
